Relations of Homo sapiens ANKRD54 in Comparative Toxicogenomics Database, through Pathway Commons

ANKRD54 is affected by 2-methylcholine [PMID 21179406]; FR900359 [PMID 37730182]; aristolochic acid A [PMID 33212167]; caffeine [PMID 35688186]; copper(II) sulfate [PMID 19549813]; cyclosporin A [PMID 25562108]; doxorubicin [PMID 29803840]; ivermectin [PMID 32959892]; methyl methanesulfonate [PMID 23649840]; paracetamol [PMID 29067470]; sodium arsenite [PMID 34032870]; tris(2-butoxyethyl) phosphate [PMID 29024780]; urethane [PMID 28818685]; valproic acid [PMID 20546886, 21427059, 23179753, 25979313].